Isopentenyl diphosphate biosynthesis via DXP pathway in Yersinia pestis bv. Antiqua (strain Nepal516)

Class: Isoprenoid biosynthesis

Sub-pathway: isopentenyl diphosphate from 1-deoxy-D-xylulose 5-phosphate
Step 1 of 6: 1-deoxy-D-xylulose 5-phosphate reductoisomerase, gene dxr (YPN_2952), UniProt Q1CFF1, EC 1.1.1.267
  1-deoxy-D-xylulose 5-phosphate + NADPH + H(+) => 2-C-methyl-D-erythritol 4-phosphate + NADP(+) [RHEA:13717]
  Cofactors: Mg(2+), Mn(2+)
  Function: Catalyzes the NADPH-dependent rearrangement and reduction of 1-deoxy-D-xylulose-5-phosphate (DXP) to 2-C-methyl-D-erythritol 4-phosphate (MEP).
  Evidence for the pathway: by sequence model
Step 2 of 6: 2-C-methyl-D-erythritol 4-phosphate cytidylyltransferase, gene ispD (YPN_0732), UniProt Q1CLR6, EC 2.7.7.60
  2-C-methyl-D-erythritol 4-phosphate + CTP + H(+) = 4-CDP-2-C-methyl-D-erythritol + diphosphate [RHEA:13429]
  Evidence for the pathway: by sequence model
Step 3 of 6: 4-diphosphocytidyl-2-C-methyl-D-erythritol kinase, gene ispE (YPN_1496), UniProt Q1CJK4, EC 2.7.1.148
  4-CDP-2-C-methyl-D-erythritol + ATP = 4-CDP-2-C-methyl-D-erythritol 2-phosphate + ADP + H(+) [RHEA:18437]
  Function: Catalyzes the phosphorylation of the position 2 hydroxy group of 4-diphosphocytidyl-2C-methyl-D-erythritol.
  Evidence for the pathway: by sequence model
Step 4 of 6: 2-C-methyl-D-erythritol 2,4-cyclodiphosphate synthase, gene ispF (YPN_0733), UniProt Q1CLR5, EC 4.6.1.12
  4-CDP-2-C-methyl-D-erythritol 2-phosphate = 2-C-methyl-D-erythritol 2,4-cyclic diphosphate + CMP [RHEA:23864]
  Cofactors: a divalent metal cation
  Evidence for the pathway: by sequence model
Step 5 of 6: 4-hydroxy-3-methylbut-2-en-1-yl diphosphate synthase (flavodoxin), gene ispG (YPN_1259), UniProt Q1CK91, EC 1.17.7.3
  (2E)-4-hydroxy-3-methylbut-2-enyl diphosphate + oxidized [flavodoxin] + H2O + 2 H(+) = 2-C-methyl-D-erythritol 2,4-cyclic diphosphate + reduced [flavodoxin] [RHEA:43604]
  Cofactors: [4Fe-4S] cluster
  Evidence for the pathway: by sequence model
Step 6 of 6: 4-hydroxy-3-methylbut-2-enyl diphosphate reductase, gene ispH (YPN_0350), UniProt Q1CMU8, EC 1.17.7.4
  isopentenyl diphosphate + 2 oxidized [2Fe-2S]-[ferredoxin] + H2O = (2E)-4-hydroxy-3-methylbut-2-enyl diphosphate + 2 reduced [2Fe-2S]-[ferredoxin] + 2 H(+) [RHEA:24488]
  dimethylallyl diphosphate + 2 oxidized [2Fe-2S]-[ferredoxin] + H2O = (2E)-4-hydroxy-3-methylbut-2-enyl diphosphate + 2 reduced [2Fe-2S]-[ferredoxin] + 2 H(+) [RHEA:24825]
  Cofactors: [4Fe-4S] cluster
  Function: Catalyzes the conversion of 1-hydroxy-2-methyl-2-(E)-butenyl 4-diphosphate (HMBPP) into a mixture of isopentenyl diphosphate (IPP) and dimethylallyl diphosphate (DMAPP). Acts in the terminal step of the DOXP/MEP pathway for isoprenoid precursor biosynthesis.
  Evidence for the pathway: by sequence model
